Inhibition of G3BP1 ability to undergo liquid-liquid phase separation for the formation of stress granules following ubiquitination by TRIM21 (Human)
Organism: Homo sapiens
Type: Gene Ontology causal activity model
Gene products: G3BP1, TRIM21

Activities:
1. ubiquitin protein ligase activity, enabled by TRIM21 [direct assay: PMID 36692217]
   input: G3BP1 [PMID 36692217]
   occurs in: cytoplasmic stress granule [PMID 36692217]
   part of: protein K63-linked ubiquitination (part of cytoplasmic stress granule disassembly) [PMID 36692217]
   directly negatively regulates (-) step 2 (G3BP1 molecular condensate scaffold activity) [direct assay: PMID 36692217]

2. molecular condensate scaffold activity, enabled by G3BP1 [direct assay: PMID 32302570, PMID 32302571]
   occurs in: cytoplasmic stress granule [PMID 32302570, PMID 32302571]
   part of: cytoplasmic stress granule assembly [PMID 32302570, PMID 32302571]